One subsystem of Imam2011_RhodobacterSphaeroides_MetabolicNetwork (BioModels MODEL1106220000), a genome-scale metabolic model of Cereibacter sphaeroides: 8 reactions and 7 genes.

reaction | equation | compartment | EC | gene rule | PMID
alpha amylase domain-containing protein | Maltose + H2O ⇌ 2 D-Glucose | cytosol | - | RSP_1370 | -
RXN0842 | Sucrose + H2O ⇌ D-Fructose + D-Glucose | cytosol | - | RSP_1370 | -
putative beta-glucosidase A | Cellobiose + H2O ⇌ 2 D-Glucose | cytosol | - | RSP_2874 | -
OtsA trehalose-6-phosphate synthase | UDP-glucose + D-Glucose6-phosphate ⇌ UDP + alpha,alpha'-Trehalose6-phosphate + H | cytosol | - | RSP_0948 | -
putative trehalose-6-phosphate phosphatase | alpha,alpha'-Trehalose6-phosphate + H2O → alpha,alpha-Trehalose + Orthophosphate | cytosol | - | RSP_0949 | -
putative trehalose synthase | Maltose ⇌ alpha,alpha-Trehalose | cytosol | - | RSP_2446 | -
glycogen synthase | ADP-glucose → ADP + Amylose + H | cytosol | - | RSP_2885 | -
glycogen phosphorylase | Amylose + Orthophosphate → D-Glucose1-phosphate | cytosol | - | RSP_2887 | -

Genes: RSP_1370, RSP_2874, RSP_0948, RSP_0949, RSP_2446, RSP_2885, RSP_2887

Subsystem: Starch and sucrose metabolism